4-alpha-glucanotransferase (malQ, b3416, UniProt P15977); also called Amylomaltase, Disproportionating enzyme, D-enzyme

Organism: Escherichia coli K-12 MG1655
EC: 2.4.1.25
Location: Cytoplasm
General function: Involved in 4-alpha-glucanotransferase activity
Specific function: Transfers a segment of a (1->4)-alpha-D-glucan to a new position in an acceptor, which may be glucose or a (1->4)-alpha-D-glucan

Metabolites
1,4-alpha-D-glucan; b-D-Glucose; D-Glucose; D-Maltose; Maltoheptaose; Maltohexaose; Maltopentaose; Maltotetraose; Maltotriose

Gene Ontology
Function: 4-alpha-glucanotransferase activity; binding; catalytic activity; cation binding; glycogen debranching enzyme activity; ion binding
Process: carbohydrate metabolic process; metabolic process; primary metabolic process

References
PMID 9278503, PMID 16738553, PMID 2845225